Fluorometholone
Rattus norvegicus, Comparative Toxicogenomics Database, MeSH D005469

Effects on cell and tissue processes:
- Fluorometholone results in increased positive regulation of apoptotic process, in Retinal Ganglion Cells (PMID 26141393)
